Hydrocortisone acetate (JP18/USP)
KEGG drug D00165
Also called: Cortifoam (TN); U-cort (TN)

Properties
* Formula: C23H32O6
* Exact mass: 404.2199
* Mol weight: 404.50

Efficacy
* Anti-inflammatory, Glucocorticoid receptor agonist

Diseases
* Ulcerative proctitis

Targets
* NR3C1 (GR)

Pathways of the targets
* Neuroactive ligand-receptor interaction (hsa04080)

Metabolism
* Enzyme: CYP3A

Class
* Anti-inflammatory
* DG01955  Corticosteroid
* DG02068  Glucocorticoid
* Metabolizing enzyme substrate
* DG01633  CYP3A/CYP3A4 substrate

Classification
* Anatomical Therapeutic Chemical (ATC) classification > A ALIMENTARY TRACT AND METABOLISM > A01 STOMATOLOGICAL PREPARATIONS > A01A STOMATOLOGICAL PREPARATIONS > A01AC Corticosteroids for local oral treatment > A01AC03 Hydrocortisone
* Anatomical Therapeutic Chemical (ATC) classification > A ALIMENTARY TRACT AND METABOLISM > A07 ANTIDIARRHEALS, INTESTINAL ANTIINFLAMMATORY/ANTIINFECTIVE AGENTS > A07E INTESTINAL ANTIINFLAMMATORY AGENTS > A07EA Corticosteroids acting locally > A07EA02 Hydrocortisone
* Anatomical Therapeutic Chemical (ATC) classification > C CARDIOVASCULAR SYSTEM > C05 VASOPROTECTIVES > C05A AGENTS FOR TREATMENT OF HEMORRHOIDS AND ANAL FISSURES FOR TOPICAL USE > C05AA Corticosteroids > C05AA01 Hydrocortisone
* Anatomical Therapeutic Chemical (ATC) classification > D DERMATOLOGICALS > D07 CORTICOSTEROIDS, DERMATOLOGICAL PREPARATIONS > D07A CORTICOSTEROIDS, PLAIN > D07AA Corticosteroids, weak (group I) > D07AA02 Hydrocortisone
* Anatomical Therapeutic Chemical (ATC) classification > D DERMATOLOGICALS > D07 CORTICOSTEROIDS, DERMATOLOGICAL PREPARATIONS > D07X CORTICOSTEROIDS, OTHER COMBINATIONS > D07XA Corticosteroids, weak, other combinations > D07XA01 Hydrocortisone
* Anatomical Therapeutic Chemical (ATC) classification > H SYSTEMIC HORMONAL PREPARATIONS, EXCL. SEX HORMONES AND INSULINS > H02 CORTICOSTEROIDS FOR SYSTEMIC USE > H02A CORTICOSTEROIDS FOR SYSTEMIC USE, PLAIN > H02AB Glucocorticoids > H02AB09 Hydrocortisone
* Anatomical Therapeutic Chemical (ATC) classification > S SENSORY ORGANS > S01 OPHTHALMOLOGICALS > S01B ANTIINFLAMMATORY AGENTS > S01BA Corticosteroids, plain > S01BA02 Hydrocortisone
* Anatomical Therapeutic Chemical (ATC) classification > S SENSORY ORGANS > S01 OPHTHALMOLOGICALS > S01C ANTIINFLAMMATORY AGENTS AND ANTIINFECTIVES IN COMBINATION > S01CB Corticosteroids/antiinfectives/mydriatics in combination > S01CB03 Hydrocortisone
* Anatomical Therapeutic Chemical (ATC) classification > S SENSORY ORGANS > S02 OTOLOGICALS > S02B CORTICOSTEROIDS > S02BA Corticosteroids > S02BA01 Hydrocortisone
* USP drug classification > Dermatological Agents > Dermatitis and Pruitus Agents > Glucocorticoids, Low Potency > Hydrocortisone
* USP drug classification > Hormonal Agents, Stimulant/Replacement/Modifying (Adrenal) > Hydrocortisone
* USP drug classification > Inflammatory Bowel Disease Agents > Glucocorticoids > Hydrocortisone
* Classification of Japanese OTC drugs > Agents for  urogenital organs and anus > 30 Hemorrhoid drugs for external use
* Classification of Japanese OTC drugs > Agents for integumentary system > 57 Analgesic, antipruritic, astringent, and anti-inflammatory remedies (incl. gel patches)
* Risk category of Japanese OTC drugs > Designated second-class OTC drugs > Inorganic and organic chemicals > Hydrocortisone acetate
* Risk category of Japanese OTC drugs > Second-class OTC drugs > Inorganic and organic chemicals > Hydrocortisone acetate
* Drug groups > Anti-inflammatory > DG01955  Corticosteroid > DG02068  Glucocorticoid > DG00012  Hydrocortisone
* Drug groups > Metabolizing enzyme substrate > DG01633  CYP3A/CYP3A4 substrate > DG00012  Hydrocortisone
* Drug classes > Anti-inflammatory > DG01955  Corticosteroid
* Target-based classification of drugs > Nuclear receptors > Estrogen like receptors > 3-Ketosteroid receptor > NR3C1 (GR)
* Drugs listed in the Japanese Pharmacopoeia > Chemicals
* Drug metabolizing enzymes and transporters [br08309.html] > Drug metabolizing enzymes
* Rx-to-OTC switch list in the USA [br08315.html]

Comment
* Same as: C02821
* ATC code: A01AC03 A07EA02 C05AA01 D07AA02 D07XA01 H02AB09 S01BA02 S01CB03 S02BA01
* Chemical structure group: DG00012
* Product (DG00012): D00088<JP/US> D00165<US> D00977<JP> D00978<JP/US> D01619<JP/US> D01886<JP> D02288<US>
* Product (mixture): D02139<US> D04425<JP> D04806<JP> D04879<JP> D11657<US> D11855<US> D12134<US>

Cross-references
* CAS: 50-03-3
* PubChem: 7847233
* ChEBI: 17609
* LigandBox: D00165
* NIKKAJI: J4.096G
